Organism: Homo sapiens
Category: Metabolite Pathway / Drug Action

## Compounds and other labels in the diagram
Propafenone

Pathway: Propafenone Drug Metabolism Action Pathway (SMP0143601, PW145269)